UCHL1 mutation
KEGG variant 7345v1, Homo sapiens
Type: 
Gene: UCHL1  ubiquitin carboxyl-terminal hydrolase isozyme L1

[Variations]
mutations; OmimVar: 191342

[Networks]
Parkinson disease (nt06463)
Pathways of neurodegeneration (nt06466)

[Diseases]
Parkinson disease (H00057)

[References]
Miyake Y et al. UCHL1 S18Y variant is a risk factor for Parkinson's disease in Japan. BMC Neurol 12:62 (2012) doi:10.1186/1471-2377-12-62
Leroy E et al. The ubiquitin pathway in Parkinson's disease. Nature 395:451-2 (1998) PMID:9774100
